HOXA1: innate immunity interactions
Curated in InnateDB. Organism: Homo sapiens.

- EZH2 interacts with HOXA1 (physical association; HOXA1 dna). chromatin immunoprecipitation assay, epithelial cell, breast adenocarcinoma cell line, PMID 24619877
- KDM5B interacts with HOXA1 (physical association; HOXA1 dna). chromatin immunoprecipitation assay, epithelial cell, breast adenocarcinoma cell line, PMID 24619877
- NCOA3 interacts with HOXA1 (physical association; HOXA1 dna). chromatin immunoprecipitation assay, epithelial cell, breast adenocarcinoma cell line, PMID 24619877
- RARA interacts with HOXA1 (physical association; HOXA1 dna). chromatin immunoprecipitation assay, epithelial cell, breast adenocarcinoma cell line, PMID 24619877